Type: synthetic organic

Targets:
Peroxisome proliferator-activated receptor-α [PPARA] (agonist; pKd 6.8-7.6; human; PMID 15120604, 9836514, 10403814)
Peroxisome proliferator-activated receptor-γ [PPARG] (agonist, full agonist, non-selective; pEC50 7.0; human; PMID 15120604)
Peroxisome proliferator-activated receptor-γ [PPARG] (agonist, full agonist, non-selective; pKd 6.5; human; PMID 9836514, 10403814)

Ligand: MK-0767